Poly[(1->4)-beta-D-glucuronosyl-(1->4)-N-acetyl-alpha-D-glucosaminyl]
KEGG compound C22550

## Properties
- Formula: C14H21NO12R2

## Reactions
- Poly[(1->4)-beta-D-glucuronosyl-(1->4)-N-acetyl-alpha-D-glucosaminyl] + H2O <=> Heparosan D-glucuronate + Acetate (R13046, EC 3.5.1.-)

## Comment
- The disaccharide repeating unit is shown here.
- R = linear polysaccharide

## Cross-references
- PubChem: 497619909
